Pathway figure: Methionine metabolic pathway
Paper: Cutting back on the essentials; can manipulating intake of specific amino acids modulate health and lifespan?. Holly M. Brown-Borg, et al. Ageing Res Rev. ;39:87-95. PMC5571732, Figure 1
Candidate Homo sapiens genes, from OCR of the figure and alias matching: MAT1A, MTR, BHMT, AHCY, CBS

Caption: The methionine metabolic pathway. We begin with methionine and include remethylation of homocysteine to methionine and transsulfuration of homocysteine to cysteine. In addition, the fate of cysteine incorporation to cysteine sulfinate through to taurine and hydrogen sulfide (green arrows) is shown as well as the contribution of cysteine from glutathione degradation pathways. MAT1a - methionine adenosyltransferase 1a; SAM – S-adenosylmethionine; GNMT – glycine N-methyltransferase; SAH – S-adenosyltransferase; AHCY – adenosylhomocysteine hydrolase; CBS – cystathionine beta-synthase; CSE – cystathionine gamma-lyase; CDO – cysteine dioxygenase; GGT – gamma-glutamyl transpeptidase; GPX – glutathione peroxidase; GSH – glutathione; GSSG – glutathione disulfide; H2S – hydrogen sulfide; MTR – methionine synthase; BHMT – betaine homocysteine S-methyltransferase; THF - tetrahydrofolate.
